The Fungal Mating-type Pheromone Receptor (MAT-PR) Family (TC 9.B.45)
============================================================

Transporter Classification Database family. Class 9: Incompletely Characterized Transport Systems; subclass 9.B: Putative transport proteins.

The Fungal Mating-type Pheromone Receptor (MAT-PR) Family The MAT-PR family consists of proteins with 7 TMSs and is considered to comprise Class D GPCR receptors (Shalaeva et al. 2015). The G protein-coupled receptors Ste2 and Ste3 bind α- and a-factor, respectively, in Saccharomyces cerevisiae. These receptors share a similar conformation, with seven transmembrane segments, three intracellular loops, a C-terminal tail, and three extracellular loops. However, the amino acid sequences of these two receptors bear little resemblance to each other, and the two ligands, α-factor and a-factor, have different sequences although both receptors activate the same G protein (Gastaldi et al. 2016). These two subfamilies within the MMAT-PR Family are very distantly related, but both are distantly related to other GPCRs in TC Family 9.A.14. They are therefore members of the TOG superfamily (Yee et al. 2013).